Compound: Valinomycin
KEGG compound C06684

## Properties
  Formula: C54H90N6O18
  Exact mass: 1110.6312
  Mol weight: 1111.32

## Classification
  Compounds with biological roles > Antibiotics > Polyketides and nonribosomal peptides > Non-ribosomal peptides

## Cross-references
  CAS: 2001-95-8
  PubChem: 8909
  ChEBI: 28545
  NIKKAJI: J9.541I
